D-xylose degradation II

2 reactions in ModelSEED biochemistry, ordered through shared intermediates.

1. xylitol:NADP+ oxidoreductase (rxn01043): NADP + Xylitol <=> NADPH + H+ + Xylose. EC 1.1.1.21, 1.1.1.307; dG'0 2.8 +/- 0.8 kcal/mol (openTECR)
2. NADPH-dependent D-xylose reductase (rxn25136): NADP + Xylitol <=> NADPH + H+ + D-Xylose. EC 1.1.1.307

Classes: Xylose Degradation; Sugar Alcohol Degradation; Sugar Degradation; Sugar Derivative Degradation; Carbohydrate Degradation; Secondary Metabolite Degradation; Degradation/Utilization/Assimilation

Contained in: superpathway of pentose and pentitol degradation